GLYCOGENIN (cpd27124) in ModelSEED biochemistry

formula C9H10NO2R2, charge 1; SMILES *[NH2+][C@@H](Cc1ccc(O)cc1)C(*)=O

Synonyms: Glutamine-synthetase-Tyr; L-tyrosine acid residue; L-tyrosine residue; L-tyrosyl; MAP-Kinase-L-Tyr; Tyr; Y; a [glutamine-synthetase]-L-tyrosine

MetaCyc GLYCOGENIN, Glutamine-synthetase-Tyr, MAP-Kinase-L-Tyr; ChEBI 46858

Formed in:
- Phosphate + Glutamine-synthetase-adenylyl-Tyr <=> ADP + GLYCOGENIN (rxn48511, EC 2.7.7.89)
Consumed in:
- GLYCOGENIN + UDP-GLUCOSE <=> UDP + H+ + GLUCOSYL-GLYCOGENIN (rxn19861, EC 2.4.1.186)
- UDP-glucose + GLYCOGENIN <=> UDP + H+ (rxn41448, EC 2.4.1.186)
- ADPglucose + GLYCOGENIN <=> ADP + H+ (rxn41591, EC 2.4.1.113)
- ATP + GLYCOGENIN <=> ADP + H+ + Protein-tyrosine-phosphates (rxn46209, EC 2.7.12.2)
- ATP + GLYCOGENIN <=> PPi + Glutamine-synthetase-adenylyl-Tyr (rxn47017, EC 2.7.7.42)
- 2 O2 + NH3 + 2 Donor-H2 + GLYCOGENIN <=> 3 H2O + 2 H+ + ABEE + 2 Acceptor + Formate-acetyltransferase-glycine (rxn58981)